# verruculogen prenyltransferase
KEGG ortholog K18279
Symbol: FTMPT3
EC: 2.5.1.107

Reactions catalysed:
- Dimethylallyl diphosphate + Verruculogen <=> Diphosphate + Fumitremorgin A (R10341)

Pathways:
- Staurosporine biosynthesis (map00404)
- Metabolic pathways (map01100)
- Biosynthesis of secondary metabolites (map01110)

Modules:
- Fumitremorgin alkaloid biosynthesis, tryptophan + proline => fumitremorgin C/A (M00786)

Functional classification:
- KEGG Orthology (KO) > Brite Hierarchies > Protein families: metabolism > Prenyltransferases
- Enzymes > 2. Transferases > 2.5  Transferring alkyl or aryl groups, other than methyl groups > 2.5.1  Transferring alkyl or aryl groups, other than methyl groups (only sub-subclass identified to date) > 2.5.1.107  verruculogen prenyltransferase
- Prenyltransferases > Compound prenylation > Indole prenyltransferase

References:
- Mundt K et al. Identification of the verruculogen prenyltransferase FtmPT3 by a combination of chemical, bioinformatic and biochemical approaches. Chembiochem 13:2583-92 (2012) doi:10.1002/cbic.201200523
